Pathway: pyridoxal 5'-phosphate salvage
Organism: Shewanella baltica (strain OS223)

Class: Cofactor metabolism

Sub-pathway: pyridoxal 5'-phosphate from pyridoxamine 5'-phosphate
Step 1 of 1: Pyridoxine/pyridoxamine 5'-phosphate oxidase, gene pdxH (Sbal223_2515), UniProt B8EAI0, EC 1.4.3.5
  pyridoxamine 5'-phosphate + O2 + H2O = pyridoxal 5'-phosphate + H2O2 + NH4(+) [RHEA:15817]
  pyridoxine 5'-phosphate + O2 = pyridoxal 5'-phosphate + H2O2 [RHEA:15149]
  Cofactors: FMN
  Evidence for the pathway: by sequence model

Sub-pathway: pyridoxal 5'-phosphate from pyridoxine 5'-phosphate
Step 1 of 1: Pyridoxine/pyridoxamine 5'-phosphate oxidase, gene pdxH (Sbal223_2515), UniProt B8EAI0, EC 1.4.3.5
  pyridoxamine 5'-phosphate + O2 + H2O = pyridoxal 5'-phosphate + H2O2 + NH4(+) [RHEA:15817]
  pyridoxine 5'-phosphate + O2 = pyridoxal 5'-phosphate + H2O2 [RHEA:15149]
  Cofactors: FMN
  Function: Catalyzes the oxidation of either pyridoxine 5'-phosphate (PNP) or pyridoxamine 5'-phosphate (PMP) into pyridoxal 5'-phosphate (PLP).
  Evidence for the pathway: by sequence model
